Reaction: IMP (MNXM1101868) + H2O (WATER) = inosine (MNXM1103335) + phosphate (MNXM9)
Mass and charge balanced.
Compounds:
- IMP (MNXM1101868; chebi:58053), C10H11N4O8P, charge -2, SMILES O=C1NC=NC2=C1N=CN2[C@@H]1O[C@H](COP(=O)([O-])[O-])[C@@H](O)[C@H]1O
- H2O (WATER; mnx:WATER), H2O, charge 0, SMILES [H]O[H]
- inosine (MNXM1103335; chebi:17596), C10H12N4O5, charge 0, SMILES OC[C@H]1O[C@@H](N2C=NC3=C2N=CN=C3O)[C@H](O)[C@@H]1O
- phosphate (MNXM9; chebi:43474), HO4P, charge -2, SMILES [H]OP(=O)([O-])[O-]

The same reaction in each source database:
- BiGG: Inosine + Phosphate = H2O H2O + IMP C10H11N4O8P
- KEGG: IMP + H2O <=> Inosine + Orthophosphate
- MetaCyc: IMP + H2O => inosine + phosphate
- Rhea: IMP + H2O = inosine + phosphate
- SABIO-RK: H2O + IMP = Phosphate + Inosine
- ModelSEED: H2O + IMP = Phosphate + Inosine
- VMH: Water + IMP => hydrogenphosphate + Inosine

Names: 5'-nucleotidase (IMP); inosine 5'-monophosphate phosphohydrolase; Inosine 5'-monophosphate phosphohydrolase; 5'-AMP nucleotidase; 5'-AMPase; 5'-adenylic phosphatase; 5'-mononucleotidase; 5'-nucleotidase; 5'-ribonucleotide phosphohydrolase; AMP phosphatase; AMP phosphohydrolase; AMPase; IMP 5'-nucleotidase; R01126; UMPase; adenosine 5'-phosphatase; adenosine monophosphatase; imp nucleotidase; snake venom 5'-nucleotidase; thimidine monophosphate nucleotidase; uridine 5'-nucleotidase; 5-NUCLEOTID-RXN.p.metaexp.IMP_INOSINE; RXN-7607; reac_940; IMP-specific 5'-nucleotidase
EC numbers: 3.1.3.-; 3.1.3.5 (5'-nucleotidase); 3.1.3.99 (IMP-specific 5'-nucleotidase)
Source identifiers: BiGG NTD11, BiGG NTD11pp, KEGG R01126, MetaCyc RXN-7607, Rhea 27718, SABIO-RK 124, ModelSEED rxn00831, ModelSEED rxn18974, ModelSEED rxn30907, VMH NTD11
MetaNetX MNXR188527
